Release, Cytokine leads to Increased, recruitment of inflammatory cells
Key event relationship 1963, AOP-Wiki
Upstream event: Release, Cytokine
Downstream event: Increased, recruitment of inflammatory cells

Part of:
- Frustrated phagocytosis-induced lung cancer (AOP 303)
- Dysregulated prolonged Toll Like Receptor 9 (TLR9) activation leading to Multi Organ Failure involving Acute Respiratory Distress Syndrome (ARDS) (AOP 377)